Curated chemical-gene interactions, Comparative Toxicogenomics Database
Organism: Mus musculus

The compound results in decreased activity of protein:
- Ache (PMID 19365154)

Compound: 1,7-N-heptylene-bis-9,9'-amino-1,2,3,4-tetrahydroacridine (MeSH C122128)
